Organism: Pseudomonas aeruginosa PAO1
Source: PAMDB

Proteins:
3-oxo-C12-homoserine lactone acylase PvdQ PvdQ (pvdQ, PA2385); probable amidase (PA0202); probable amidase (PA4342); probable amidase (PA0704)

Metabolites:
Water; Ammonium; 3-cyanopyridine; nicotinate; Niacinamide; E-pyridine-3-aldoxime

Pathway: aldoxime degradation (P345-PWY)